ARNT (aryl hydrocarbon receptor nuclear translocator)
Signalling relations curated in SPIKE. Organism: Homo sapiens.

- Member of: EPAS1/ARNT (complex); AHR/ARNT (complex); HIF1A/ARNT (complex); HIF (complex); HIF-1 (complex)
- Upstream: STAT1 activates (+) the regulation of EPO by HIF-1 by transcription regulation, acting on ARNT [Hiroi 2009, PMID 19646959]
- Interacts with: AHR (Y2H) [PMID 17145710]; HSP90AA1 [PMID 11013261]; PML [PMID 12354770]; NPAS4 [PMID 14701734]; XPO1 [PMID 12065584]; EPAS1 [PMID 9079689]; NCOA7 (Y2H) [PMID 17145710]; SMAD9 (Y2H) [PMID 15231748]; RELB [PMID 19131627]; RB1 [PMID 9712901]; NCOA2 [PMID 12024042]; PTGES3 [PMID 11259606]; SP1 [PMID 10471301]; SRC [PMID 12024042]; AHRR [PMID 9887096]; TAFAZZIN [PMID 12065584]; NCOR2 (Y2H) [PMID 17145710]; GTF2F1 [PMID 8794892]; GTF2F2 [PMID 8794892]